# glutaryl-CoA:electron-transfer flavoprotein 2,3-oxidoreductase (decarboxylating)
KEGG reaction R02488

Equation
Glutaryl-CoA + Electron-transferring flavoprotein <=> Crotonoyl-CoA + Reduced electron-transferring flavoprotein + CO2

Compounds
* CO2 (C00011, CO2)
* Glutaryl-CoA (C00527, C26H42N7O19P3S)
* Crotonoyl-CoA (C00877, C25H40N7O17P3S)
* Electron-transferring flavoprotein (C04253)
* Reduced electron-transferring flavoprotein (C04570)

Substrate-product pairs
* Glutaryl-CoA / Crotonoyl-CoA (RC00156)

Pathways
* Lysine degradation (map00310)
* Benzoate degradation (map00362)
* Tryptophan metabolism (map00380)
* Metabolic pathways (map01100)
* Biosynthesis of secondary metabolites (map01110)
* Microbial metabolism in diverse environments (map01120)

Modules
* Lysine degradation, lysine => saccharopine => acetoacetyl-CoA (M00032)
* Lysine degradation, bacteria, L-lysine => glutarate => succinate/acetyl-CoA (M00957)

Enzymes
* 1.3.99.8 2-furoyl-CoA dehydrogenase (EC 1.3.8.6)

Orthologs
* glutaryl-CoA dehydrogenase (GCDH, gcdH, K00252): human GCDH

Cross-references
* RHEA: 13392
